A biochemical reaction

Equation:
3-Chlorocatechol + Oxygen <=> 2-Chloro-cis,cis-muconate

Compounds:
Oxygen (C00007, O2)
2-Chloro-cis,cis-muconate (C03572, C6H5ClO4)
3-Chlorocatechol (C05618, C6H5ClO2)

Substrate-product pairs:
2-Chloro-cis,cis-muconate / 3-Chlorocatechol (RC00535)

Pathways:
Chlorocyclohexane and chlorobenzene degradation (map00361)
Microbial metabolism in diverse environments (map01120)

The reaction described above: catechol:oxygen 1,2-oxidoreductase
KEGG reaction R06839

Enzymes:
(EC 1.13.11.-)

Orthologs:
chlorocatechol 1,2-dioxygenase (tcbC, tfdC, K15253)

Cross-references:
RHEA: 48571
